Organism: Paraburkholderia xenovorans (strain LB400)

Member: Bifunctional protein GlmU, gene glmU (Bxeno_A4186), UniProt Q13T65, EC 2.7.7.23, 2.3.1.157
  alpha-D-glucosamine 1-phosphate + acetyl-CoA = N-acetyl-alpha-D-glucosamine 1-phosphate + CoA + H(+) [RHEA:13725]
  N-acetyl-alpha-D-glucosamine 1-phosphate + UTP + H(+) = UDP-N-acetyl-alpha-D-glucosamine + diphosphate [RHEA:13509]
  Cofactors: Mg(2+)
  Location: Cytoplasm
  Function: Catalyzes the last two sequential reactions in the de novo biosynthetic pathway for UDP-N-acetylglucosamine (UDP-GlcNAc). The C-terminal domain catalyzes the transfer of acetyl group from acetyl coenzyme A to glucosamine-1-phosphate (GlcN-1-P) to produce N-acetylglucosamine-1-phosphate (GlcNAc-1-P), which is converted into UDP-GlcNAc by the transfer of uridine 5-monophosphate (from uridine 5-triphosphate), a reaction catalyzed by the N-terminal domain.
  Evidence for the pathway: by sequence model
Member: Lipid-A-disaccharide synthase, gene lpxB (Bxeno_A2722), UniProt Q13XC9, EC 2.4.1.182
  a lipid X + a UDP-2-N,3-O-bis[(3R)-3-hydroxyacyl]-alpha-D-glucosamine = a lipid A disaccharide + UDP + H(+) [RHEA:67828]
  Evidence for the pathway: by sequence model
Member: UDP-3-O-acylglucosamine N-acyltransferase, gene lpxD (Bxeno_A2725), UniProt Q13XC6, EC 2.3.1.191
  a UDP-3-O-[(3R)-3-hydroxyacyl]-alpha-D-glucosamine + a (3R)-hydroxyacyl-[ACP] = a UDP-2-N,3-O-bis[(3R)-3-hydroxyacyl]-alpha-D-glucosamine + holo-[ACP] + H(+) [RHEA:53836]
  Function: Catalyzes the N-acylation of UDP-3-O-acylglucosamine using 3-hydroxyacyl-ACP as the acyl donor. Is involved in the biosynthesis of lipid A, a phosphorylated glycolipid that anchors the lipopolysaccharide to the outer membrane of the cell.
  Evidence for the pathway: by sequence model

Pathway: LPS lipid A biosynthesis (bacterial outer membrane biogenesis) in Paraburkholderia xenovorans (strain LB400).
